EFHD2: innate immunity interactions
Curated in InnateDB. Organism: Homo sapiens.

Complex of 4 interactors (physical association). coimmunoprecipitation, epithelial cell, large cell lung cancer cell line, PMID 19118655
EFHD2 interacts with ELAVL1 (physical association; EFHD2 rna). anti bait coimmunoprecipitation, epithelial cell, cervical cancer cell line, PMID 19322201